MNXR182443: RXN-12994.c.araexp.NAD_NADH

Reaction: NADH (MNXM10) + H(+) (MNXM1) + (11Z,14Z,17Z)-3-oxoeicosatrienoyl-CoA (MNXM97402) = NAD(+) (MNXM8) + (3R)-hydroxy-(11Z,14Z,17Z)-eicosatrienoyl-CoA (MNXM97394)
Mass and charge balanced.
Compounds:
- NADH (MNXM10; chebi:57945), C21H27N7O14P2, charge -2, SMILES NC(=O)C1=CN([C@@H]2O[C@H](COP(=O)([O-])OP(=O)([O-])OC[C@H]3O[C@@H](N4C=NC5=C4N=CN=C5N)[C@H](O)[C@@H]3O)[C@@H](O)[C@H]2O)C=CC1
- H(+) (MNXM1; mnx:PROTON), H, charge 1, SMILES [H+]
- (11Z,14Z,17Z)-3-oxoeicosatrienoyl-CoA (MNXM97402; chebi:74054), C41H62N7O18P3S, charge -4, SMILES CC/C=C\C/C=C\C/C=C\CCCCCCCC(=O)CC(=O)SCCNC(=O)CCNC(=O)[C@H](O)C(C)(C)COP(=O)([O-])OP(=O)([O-])OC[C@H]1O[C@@H](N2C=NC3=C2N=CN=C3N)[C@H](O)[C@@H]1OP(=O)([O-])[O-]
- NAD(+) (MNXM8; chebi:57540), C21H26N7O14P2, charge -1, SMILES NC(=O)C1=CC=C[N+]([C@@H]2O[C@H](COP(=O)([O-])OP(=O)([O-])OC[C@H]3O[C@@H](N4C=NC5=C4N=CN=C5N)[C@H](O)[C@@H]3O)[C@@H](O)[C@H]2O)=C1
- (3R)-hydroxy-(11Z,14Z,17Z)-eicosatrienoyl-CoA (MNXM97394; chebi:76455), C41H64N7O18P3S, charge -4, SMILES CC/C=C\C/C=C\C/C=C\CCCCCCC[C@@H](O)CC(=O)SCCNC(=O)CCNC(=O)[C@H](O)C(C)(C)COP(=O)([O-])OP(=O)([O-])OC[C@H]1O[C@@H](N2C=NC3=C2N=CN=C3N)[C@H](O)[C@@H]1OP(=O)([O-])[O-]
EC numbers: 1.1.1.100 (3-oxoacyl-[acyl-carrier-protein] reductase)

The same reaction in each source database:
- ModelSEED rxn37725 (RXN-12994.c.araexp.NAD_NADH): NADH + H+ + 3-oxo-eicosatrienoyl-CoA = NAD + 3-hydroxy-eicosatrienoyl-CoA
